EC 3.5.2.9: 5-oxoprolinase (ATP-hydrolyzing)

Reaction catalysed:
- 5-oxo-L-proline + ATP + 2 H2O = L-glutamate + ADP + phosphate + H(+)
Other names: 5-OPase; 5-oxo-L-prolinase; pyroglutamase (ATP-hydrolyzing)
Class: Hydrolases (EC 3.-.-.-) > Acting on carbon-nitrogen bonds, other than peptide bonds (EC 3.5.-.-) > In cyclic amides (EC 3.5.2.-)
Rhea reactions: 5-oxo-L-proline + ATP + 2 H2O = L-glutamate + ADP + phosphate + H(+) (RHEA:10348)

Swiss-Prot proteins (252 in 235 organisms):
- Acinetobacter baumannii (strain AB0057): pxpA (B7IBY8)
- Acinetobacter baumannii (strain AB307-0294): pxpA (B7H4L9)
- Acinetobacter baumannii (strain ACICU): pxpA (B2HXI0)
- Acinetobacter baumannii (strain ATCC 17978 / DSM 105126 / CIP 53.77 / LMG 1025 / NCDC KC755 / 5377): pxpA (A3M451)
- Acinetobacter baumannii (strain AYE): pxpA (B0VAY5)
- Acinetobacter baylyi (strain ATCC 33305 / BD413 / ADP1): pxpA (Q6F9H7)
- Agrobacterium fabrum (strain C58 / ATCC 33970) (Agrobacterium tumefaciens (strain C58)): pxpA1 (Q8U920), pxpA2 (Q8U822)
- Albidiferax ferrireducens (strain ATCC BAA-621 / DSM 15236 / T118) (Rhodoferax ferrireducens): pxpA (Q220D5)
- Alkaliphilus metalliredigens (strain QYMF): pxpA (A6TSF8)
- Arabidopsis thaliana (Mouse-ear cress): OXP1 (Q9FIZ7)
- Arthrobacter sp. (strain FB24): pxpA (A0JR24)
- Azoarcus olearius: pxpA (A1K1F6)
- Azorhizobium caulinodans (strain ATCC 43989 / DSM 5975 / JCM 20966 / LMG 6465 / NBRC 14845 / NCIMB 13405 / ORS 571): pxpA (A8HRP6)
- Bacillus anthracis: pxpA (Q81NT0)
- Bacillus anthracis (strain A0248): pxpA (C3P0S0)
- Bacillus anthracis (strain CDC 684 / NRRL 3495): pxpA (C3LDU8)
- Bacillus cereus (strain 03BB102): pxpA (C1F030)
- Bacillus cereus (strain AH187): pxpA (B7HVU6)
- Bacillus cereus (strain AH820): pxpA (B7JE03)
- Bacillus cereus (strain ATCC 10987 / NRS 248): pxpA (Q735N3)
- Bacillus cereus (strain ATCC 14579 / DSM 31 / CCUG 7414 / JCM 2152 / NBRC 15305 / NCIMB 9373 / NCTC 2599 / NRRL B-3711): pxpA (Q81BT0)
- Bacillus cereus (strain B4264): pxpA (B7H8H6)
- Bacillus cereus (strain Q1): pxpA (B9J590)
- Bacillus cereus (strain ZK / E33L): pxpA (Q639M2)
- Bacillus cytotoxicus (strain DSM 22905 / CIP 110041 / 391-98 / NVH 391-98): pxpA (A7GQB8)
- Bacillus licheniformis (strain ATCC 14580 / DSM 13 / JCM 2505 / CCUG 7422 / NBRC 12200 / NCIMB 9375 / NCTC 10341 / NRRL NRS-1264 / Gibson 46): pxpA (Q65NB0)
- Bacillus mycoides (strain KBAB4) (Bacillus weihenstephanensis): pxpA (A9VKB0)
- Bacillus pumilus (strain SAFR-032): pxpA (A8FA07)
- Bacillus subtilis (strain 168): pxpA (P42963), pxpB (P60495), pxpC (Q7WY77)
- Bacillus thuringiensis subsp. konkukian (strain 97-27): pxpA (Q6HH05)
- Bacillus velezensis (strain DSM 23117 / BGSC 10A6 / LMG 26770 / FZB42) (Bacillus amyloliquefaciens subsp. plantarum): pxpA (A7Z1F1)
- Bordetella bronchiseptica (strain ATCC BAA-588 / NCTC 13252 / RB50) (Alcaligenes bronchisepticus): pxpA1 (Q7WF01), pxpA2 (Q7WEA9)
- Bordetella parapertussis (strain 12822 / ATCC BAA-587 / NCTC 13253): pxpA (Q7W3M5)
- Bordetella pertussis (strain Tohama I / ATCC BAA-589 / NCTC 13251): pxpA (O30444)
- Bos taurus (Bovine): OPLAH (Q75WB5)
- Bradyrhizobium diazoefficiens (strain JCM 10833 / BCRC 13528 / IAM 13628 / NBRC 14792 / USDA 110): pxpA1 (Q89P49), pxpA2 (Q89LH6)
- Brevibacillus brevis (strain 47 / JCM 6285 / NBRC 100599): pxpA (C0ZCX3)
- Burkholderia ambifaria (strain ATCC BAA-244 / DSM 16087 / CCUG 44356 / LMG 19182 / AMMD) (Burkholderia cepacia (strain AMMD)): pxpA (Q0BB33)
- Burkholderia ambifaria (strain MC40-6): pxpA (B1YPC1)
- Burkholderia lata (strain ATCC 17760 / DSM 23089 / LMG 22485 / NCIMB 9086 / R18194 / 383): pxpA (Q39C36)
- Burkholderia mallei (strain ATCC 23344): pxpA (Q62EU9)
- Burkholderia mallei (strain NCTC 10229): pxpA (A2S808)
- Burkholderia mallei (strain NCTC 10247): pxpA (A3MRJ9)
- Burkholderia mallei (strain SAVP1): pxpA (A1V7S0)
- Burkholderia multivorans (strain ATCC 17616 / 249): pxpA (A9ABQ1)
- Burkholderia orbicola (strain MC0-3): pxpA (B1K0B1)
- Burkholderia pseudomallei (strain K96243): pxpA1 (Q63YD1), pxpA2 (Q63NV1)
- Burkholderia thailandensis (strain ATCC 700388 / DSM 13276 / CCUG 48851 / CIP 106301 / E264): pxpA (Q2T213)
- Burkholderia vietnamiensis (strain G4 / LMG 22486) (Burkholderia cepacia (strain R1808)): pxpA (A4JIL2)
- Caldanaerobacter subterraneus subsp. tengcongensis (strain DSM 15242 / JCM 11007 / NBRC 100824 / MB4) (Thermoanaerobacter tengcongensis): pxpA (Q8R9J9)
- Campylobacter jejuni (strain RM1221): pxpA (Q5HSP5)
- Campylobacter jejuni subsp. doylei (strain ATCC BAA-1458 / RM4099 / 269.97): pxpA (A7H5Q5)
- Campylobacter jejuni subsp. jejuni serotype O:2 (strain ATCC 700819 / NCTC 11168): pxpA (Q9PMC8)
- Campylobacter jejuni subsp. jejuni serotype O:23/36 (strain 81-176): pxpA (A1W1E0)
- Campylobacter jejuni subsp. jejuni serotype O:6 (strain 81116 / NCTC 11828): pxpA (A8FNK1)
- Carboxydothermus hydrogenoformans (strain ATCC BAA-161 / DSM 6008 / Z-2901): pxpA (Q3A9E0)
- Chloroflexus aggregans (strain MD-66 / DSM 9485): pxpA (B8GBN6)
- Chloroflexus aurantiacus (strain ATCC 29364 / DSM 637 / Y-400-fl): pxpA (B9LC61)
- Chloroflexus aurantiacus (strain ATCC 29366 / DSM 635 / J-10-fl): pxpA (A9W9Q7)
- Chromobacterium violaceum (strain ATCC 12472 / DSM 30191 / JCM 1249 / CCUG 213 / NBRC 12614 / NCIMB 9131 / NCTC 9757 / MK): pxpA (Q7NT87)
- Chromohalobacter israelensis (strain ATCC BAA-138 / DSM 3043 / CIP 106854 / NCIMB 13768 / 1H11) (Chromohalobacter salexigens): pxpA (Q1QYS2)
- Citrobacter koseri (strain ATCC BAA-895 / CDC 4225-83 / SGSC4696): pxpA (A8AJA9)
- Clostridioides difficile (strain 630) (Peptoclostridium difficile): pxpA (Q18BQ3)
- Clostridium beijerinckii (strain ATCC 51743 / NCIMB 8052) (Clostridium acetobutylicum): pxpA (A6LX30)
- Clostridium kluyveri (strain ATCC 8527 / DSM 555 / NBRC 12016 / NCIMB 10680 / K1): pxpA (A5N106)
- Clostridium kluyveri (strain NBRC 12016): pxpA (B9E4V7)
- Coprothermobacter proteolyticus (strain ATCC 35245 / DSM 5265 / OCM 4 / BT): pxpA (B5Y6A9)
- Corynebacterium efficiens (strain DSM 44549 / YS-314 / AJ 12310 / JCM 11189 / NBRC 100395): pxpA (Q8FQQ3)
- Corynebacterium glutamicum (strain ATCC 13032 / DSM 20300 / JCM 1318 / BCRC 11384 / CCUG 27702 / LMG 3730 / NBRC 12168 / NCIMB 10025 / NRRL B-2784 / 534): pxpA (Q8NRP4)
- Corynebacterium glutamicum (strain R): pxpA (A4QCX4)
- Corynebacterium jeikeium (strain K411): pxpA (Q4JX93)
- Cronobacter sakazakii (strain ATCC BAA-894) (Enterobacter sakazakii): pxpA (A7MQV7)
- Cupriavidus metallidurans (strain ATCC 43123 / DSM 2839 / NBRC 102507 / CH34) (Ralstonia metallidurans): pxpA (Q1LSC6)
- Cupriavidus necator (strain ATCC 17699 / DSM 428 / KCTC 22496 / NCIMB 10442 / H16 / Stanier 337) (Ralstonia eutropha): pxpA (Q0KFE3)
- Cupriavidus pinatubonensis (strain JMP 134 / LMG 1197) (Cupriavidus necator (strain JMP 134)): pxpA (Q477G2)
- Cupriavidus taiwanensis (strain DSM 17343 / BCRC 17206 / CCUG 44338 / CIP 107171 / LMG 19424 / R1) (Ralstonia taiwanensis (strain LMG 19424)): pxpA (B2AG42)
- Cutibacterium acnes (strain DSM 16379 / KPA171202) (Propionibacterium acnes): pxpA (Q6AB26)
- Deinococcus radiodurans (strain ATCC 13939 / DSM 20539 / JCM 16871 / CCUG 27074 / LMG 4051 / NBRC 15346 / NCIMB 9279 / VKM B-1422 / R1): pxpA (Q9RYM7)
- Dictyostelium discoideum (Social amoeba): oplah (Q54NW6)
- Erwinia tasmaniensis (strain DSM 17950 / CFBP 7177 / CIP 109463 / NCPPB 4357 / Et1/99): pxpA (B2VBP4)
- Escherichia coli (strain 55989 / EAEC): pxpA (B7LAB9)
- Escherichia coli (strain ATCC 8739 / DSM 1576 / NBRC 3972 / NCIMB 8545 / WDCM 00012 / Crooks): pxpA (B1IY16)
- Escherichia coli (strain K12 / DH10B): pxpA (B1X6P4)
- Escherichia coli (strain K12 / MC4100 / BW2952): pxpA (C4ZWI8)
- Escherichia coli (strain K12): pxpA (P75746), pxpB (P0AAV4), pxpC (P75745)
- Escherichia coli (strain SE11): pxpA (B6I7Y4)
- Escherichia coli (strain SMS-3-5 / SECEC): pxpA (B1LLF0)
- Escherichia coli (strain UTI89 / UPEC): pxpA (Q1REL0)
- Escherichia coli O127:H6 (strain E2348/69 / EPEC): pxpA (B7UKY6)
- Escherichia coli O139:H28 (strain E24377A / ETEC): pxpA (A7ZJ94)
- Escherichia coli O157:H7: pxpA (Q8X9C8), pxpB (P0AAV5)
- Escherichia coli O157:H7 (strain EC4115 / EHEC): pxpA (B5YQQ2)
- Escherichia coli O17:K52:H18 (strain UMN026 / ExPEC): pxpA (B7N9V2)
- Escherichia coli O1:K1 / APEC: pxpA (A1A8W9)
- Escherichia coli O45:K1 (strain S88 / ExPEC): pxpA (B7MFX2)
- Escherichia coli O6:H1 (strain CFT073 / ATCC 700928 / UPEC): pxpA (Q8FJU6)
- Escherichia coli O6:K15:H31 (strain 536 / UPEC): pxpA (Q0TJX9)
- Escherichia coli O7:K1 (strain IAI39 / ExPEC): pxpA (B7NMQ9)
- Escherichia coli O8 (strain IAI1): pxpA (B7M5M7)
- Escherichia coli O81 (strain ED1a): pxpA (B7MPK9)
- Escherichia coli O9:H4 (strain HS): pxpA (A7ZXX4)
- Escherichia fergusonii (strain ATCC 35469 / DSM 13698 / CCUG 18766 / IAM 14443 / JCM 21226 / LMG 7866 / NBRC 102419 / NCTC 12128 / CDC 0568-73): pxpA (B7LKQ8)
- Fusobacterium nucleatum subsp. nucleatum (strain ATCC 25586 / DSM 15643 / BCRC 10681 / CIP 101130 / JCM 8532 / KCTC 2640 / LMG 13131 / VPI 4355): pxpA (Q8RG75)
- Geobacillus kaustophilus (strain HTA426): pxpA (Q5KZU9)
- Geobacillus thermodenitrificans (strain NG80-2): pxpA (A4IN19)
- Gluconobacter oxydans (strain 621H) (Gluconobacter suboxydans): pxpA (Q5FUE6)
- Haemophilus influenzae (strain 86-028NP): pxpA (Q4QJL8)
- Haemophilus influenzae (strain ATCC 51907 / DSM 11121 / KW20 / Rd): pxpA (P45347), pxpB (P44299), pxpC (P44298)
- Haemophilus influenzae (strain PittEE): pxpA (A5UBF2)
- Haemophilus influenzae (strain PittGG): pxpA (A5UFG0)
- Halalkalibacterium halodurans (strain ATCC BAA-125 / DSM 18197 / FERM 7344 / JCM 9153 / C-125) (Bacillus halodurans): pxpA (Q9KBV3)
- Heliobacterium modesticaldum (strain ATCC 51547 / Ice1): pxpA (B0TAN9)
- Histophilus somni (strain 129Pt) (Haemophilus somnus): pxpA (Q0I195)
- Histophilus somni (strain 2336) (Haemophilus somnus): pxpA (B0UWY1)
- Homo sapiens (Human): OPLAH (O14841)
- Kineococcus radiotolerans (strain ATCC BAA-149 / DSM 14245 / SRS30216): pxpA (A6W5D5)
- Klebsiella pneumoniae subsp. pneumoniae (strain ATCC 700721 / MGH 78578): pxpA (A6T6E6)
- Klebsiella variicola (strain 342) (Klebsiella pneumoniae): pxpA (B5XZE1)
- Kocuria rhizophila (strain ATCC 9341 / DSM 348 / NBRC 103217 / DC2201): pxpA (B2GHI3)
- Limosilactobacillus fermentum (strain NBRC 3956 / LMG 18251) (Lactobacillus fermentum): pxpA (B2GE66)
- Macrococcoides caseolyticum (strain JCSC5402) (Macrococcus caseolyticus): pxpA (B9E7M7)
- Methylococcus capsulatus (strain ATCC 33009 / NCIMB 11132 / Bath): pxpA (Q60BJ2)
- Mus musculus (Mouse): Oplah (Q8K010)
- Mycobacterium avium (strain 104): pxpA (A0QAC2)
- Mycobacterium leprae (strain Br4923): pxpA (B8ZUB2)
- Mycobacterium leprae (strain TN): pxpA (Q9CCW2)
- Mycobacterium marinum (strain ATCC BAA-535 / M): pxpA (B2HJ17)
- Mycobacterium ulcerans (strain Agy99): pxpA (A0PV23)
- Mycolicibacterium gilvum (strain PYR-GCK) (Mycobacterium gilvum (strain PYR-GCK)): pxpA (A4T5K5)
- Mycolicibacterium paratuberculosis (strain ATCC BAA-968 / K-10) (Mycobacterium paratuberculosis): pxpA (Q743V5)
- Natranaerobius thermophilus (strain ATCC BAA-1301 / DSM 18059 / JW/NM-WN-LF): pxpA (B2A1I6)
- Neisseria meningitidis serogroup A / serotype 4A (strain DSM 15465 / Z2491): pxpA (P0A0Z1)
- Neisseria meningitidis serogroup B (strain ATCC BAA-335 / MC58): pxpA (P0A0Z2)
- Neisseria meningitidis serogroup C (strain 053442): pxpA (A9M3F3)
- Neisseria meningitidis serogroup C / serotype 2a (strain ATCC 700532 / DSM 15464 / FAM18): pxpA (A1KRR2)
- Nitrobacter hamburgensis (strain DSM 10229 / NCIMB 13809 / X14): pxpA (Q1QLQ7)
- Nitrobacter winogradskyi (strain ATCC 25391 / DSM 10237 / CIP 104748 / NCIMB 11846 / Nb-255): pxpA (Q3SSH7)
- Nocardia farcinica (strain IFM 10152): pxpA (Q5YMT5)
- Oceanobacillus iheyensis (strain DSM 14371 / CIP 107618 / JCM 11309 / KCTC 3954 / HTE831): pxpA (Q8EN13)
- Paraburkholderia phymatum (strain DSM 17167 / CIP 108236 / LMG 21445 / STM815) (Burkholderia phymatum): pxpA (B2JIN1)
- Paraburkholderia phytofirmans (strain DSM 17436 / LMG 22146 / PsJN) (Burkholderia phytofirmans): pxpA (B2T6V9)
- Paraburkholderia xenovorans (strain LB400): pxpA (Q13T51)
- Paracidovorax citrulli (strain AAC00-1) (Acidovorax citrulli): pxpA (A1TSY0)
- Pectobacterium atrosepticum (strain SCRI 1043 / ATCC BAA-672) (Erwinia carotovora subsp. atroseptica): pxpA (Q6CYM1)
- Pectobacterium carotovorum subsp. carotovorum (strain PC1): pxpA (C6DCC6)
- Pestalotiopsis fici (strain W106-1 / CGMCC3.15140): PfmaA (W3X7R6)
- Photorhabdus laumondii subsp. laumondii (strain DSM 15139 / CIP 105565 / TT01) (Photorhabdus luminescens subsp. laumondii): pxpA (Q7MZI3)
- Pseudomonas aeruginosa (strain ATCC 15692 / DSM 22644 / CIP 104116 / JCM 14847 / LMG 12228 / 1C / PRS 101 / PAO1): pxpA1 (Q9I626), pxpA2 (Q9I203), pxpA3 (Q9HVR0)
- Pseudomonas fluorescens (strain ATCC BAA-477 / NRRL B-23932 / Pf-5): pxpA (Q4KGJ3)
- Pseudomonas fluorescens (strain Pf0-1): pxpA (Q3KGF8)
- Pseudomonas putida (strain ATCC 47054 / DSM 6125 / CFBP 8728 / NCIMB 11950 / KT2440): pxpA1 (Q88IS9), pxpA2 (Q88E89)
- Pseudomonas syringae pv. tomato (strain ATCC BAA-871 / DC3000): pxpA1 (Q881H6), pxpA2 (Q881F7), pxpA3 (Q87UC7)
- Pyrococcus abyssi (strain GE5 / Orsay): pxpA (Q9V005)
- Pyrococcus furiosus (strain ATCC 43587 / DSM 3638 / JCM 8422 / Vc1): pxpA (Q8U1D7)
- Pyrococcus horikoshii (strain ATCC 700860 / DSM 12428 / JCM 9974 / NBRC 100139 / OT-3): pxpA (O58714)
- Ralstonia nicotianae (strain ATCC BAA-1114 / GMI1000) (Ralstonia solanacearum): pxpA1 (Q8XXE5), pxpA2 (Q8XRC2)
- Ralstonia pickettii (strain 12J): pxpA (B2U8X6)
- Rattus norvegicus (Rat): Oplah (P97608)
- Rhodopseudomonas palustris (strain ATCC BAA-98 / CGA009): pxpA (Q6N6D6)
- Rhodopseudomonas palustris (strain BisA53): pxpA (Q07M58)
- Rhodopseudomonas palustris (strain BisB18): pxpA (Q214L4)
- Rhodopseudomonas palustris (strain BisB5): pxpA (Q136X6)
- Rhodopseudomonas palustris (strain HaA2): pxpA (Q2IW74)
- Rhodopseudomonas palustris (strain TIE-1): pxpA (B3QJF8)
- Ruegeria pomeroyi (strain ATCC 700808 / DSM 15171 / DSS-3) (Silicibacter pomeroyi): pxpA (Q5LMA4)
- Saccharomyces cerevisiae (strain ATCC 204508 / S288c) (Baker's yeast): OXP1 (P28273)
- Salmonella agona (strain SL483): pxpA (B5EZF1)
- Salmonella arizonae (strain ATCC BAA-731 / CDC346-86 / RSK2980): pxpA (A9MJN1)
- Salmonella choleraesuis (strain SC-B67): pxpA (Q57RM2)
- Salmonella dublin (strain CT_02021853): pxpA (B5FNE9)
- Salmonella enteritidis PT4 (strain P125109): pxpA (B5QWF7)
- Salmonella gallinarum (strain 287/91 / NCTC 13346): pxpA (B5R678)
- Salmonella heidelberg (strain SL476): pxpA (B4TBB5)
- Salmonella newport (strain SL254): pxpA (B4SZB9)
- Salmonella paratyphi A (strain AKU_12601): pxpA (B5BC95)
- Salmonella paratyphi A (strain ATCC 9150 / SARB42): pxpA (Q5PCK6)
- Salmonella paratyphi C (strain RKS4594): pxpA (C0PWD6)
- Salmonella schwarzengrund (strain CVM19633): pxpA (B4TQ30)
- Salmonella typhi: pxpA (Q8Z8D9)
- Salmonella typhimurium (strain LT2 / SGSC1412 / ATCC 700720): pxpA (Q8ZQV6)
- Serratia proteamaculans (strain 568): pxpA (A8GB71)
- Shigella boydii serotype 18 (strain CDC 3083-94 / BS512): pxpA (B2TU96)
- Shigella boydii serotype 4 (strain Sb227): pxpA (Q324J7)
- Shigella dysenteriae serotype 1 (strain Sd197): pxpA (Q32IM0)
- Shigella flexneri: pxpA (Q83S86)
- Shigella flexneri serotype 5b (strain 8401): pxpA (Q0T6V3)
- Shigella sonnei (strain Ss046): pxpA (Q3Z490)
- Shouchella clausii (strain KSM-K16) (Alkalihalobacillus clausii): pxpA (Q5WBF8)
- Staphylococcus aureus (strain COL): pxpA (Q5HFF7)
- Staphylococcus aureus (strain JH1): pxpA (A6U274)
- Staphylococcus aureus (strain JH9): pxpA (A5ITD0)
- Staphylococcus aureus (strain MRSA252): pxpA (Q6GG98)
- Staphylococcus aureus (strain MSSA476): pxpA (Q6G8W4)
- Staphylococcus aureus (strain MW2): pxpA (Q8NW95)
- Staphylococcus aureus (strain Mu3 / ATCC 700698): pxpA (A7X313)
- Staphylococcus aureus (strain Mu50 / ATCC 700699): pxpA (P67622)
- Staphylococcus aureus (strain N315): pxpA (P67623)
- Staphylococcus aureus (strain NCTC 8325 / PS 47): pxpA (Q2FXX2)
- Staphylococcus aureus (strain Newman): pxpA (A6QHE6)
- Staphylococcus aureus (strain USA300 / TCH1516): pxpA (A8Z4E3)
- Staphylococcus aureus (strain USA300): pxpA (Q2FGC1)
- Staphylococcus aureus (strain bovine RF122 / ET3-1): pxpA (Q2YT73)
- Staphylococcus carnosus (strain TM300): pxpA (B9DKJ7)
- Staphylococcus epidermidis (strain ATCC 12228 / FDA PCI 1200): pxpA (Q8CSB6)
- Staphylococcus epidermidis (strain ATCC 35984 / DSM 28319 / BCRC 17069 / CCUG 31568 / BM 3577 / RP62A): pxpA (Q5HNU6)
- Staphylococcus haemolyticus (strain JCSC1435): pxpA (Q4L6V2)
- Staphylococcus saprophyticus subsp. saprophyticus (strain ATCC 15305 / DSM 20229 / NCIMB 8711 / NCTC 7292 / S-41): pxpA (Q49Y42)
- Streptomyces avermitilis (strain ATCC 31267 / DSM 46492 / JCM 5070 / NBRC 14893 / NCIMB 12804 / NRRL 8165 / MA-4680): pxpA (Q827I5)
- Streptomyces coelicolor (strain ATCC BAA-471 / A3(2) / M145): pxpA (Q9RL45)
- Streptomyces griseus subsp. griseus (strain JCM 4626 / CBS 651.72 / NBRC 13350 / KCC S-0626 / ISP 5235): pxpA (B1VKZ4)
- Symbiobacterium thermophilum (strain DSM 24528 / JCM 14929 / IAM 14863 / T): pxpA (Q67LD9)
- Syntrophobacter fumaroxidans (strain DSM 10017 / MPOB): pxpA (A0LNR3)
- Thermococcus kodakarensis (strain ATCC BAA-918 / JCM 12380 / KOD1) (Pyrococcus kodakaraensis (strain KOD1)): pxpA (Q5JG28)
- Thermococcus onnurineus (strain NA1): pxpA (B6YWS6)
- Thermococcus sibiricus (strain DSM 12597 / MM 739): pxpA (C6A2E8)
- Thermus thermophilus (strain ATCC 27634 / DSM 579 / HB8): pxpA (Q53WG6)
- Thermus thermophilus (strain ATCC BAA-163 / DSM 7039 / HB27): pxpA (Q746B8)
- Tolumonas auensis (strain DSM 9187 / NBRC 110442 / TA 4): pxpA (C4LFU8)
- Vibrio campbellii (strain ATCC BAA-1116): pxpA (A7N8I1)
- Vibrio cholerae serotype O1 (strain ATCC 39315 / El Tor Inaba N16961): pxpA (Q9KLG8)
- Vibrio cholerae serotype O1 (strain ATCC 39541 / Classical Ogawa 395 / O395): pxpA (A5EZN1)
- Vibrio cholerae serotype O1 (strain M66-2): pxpA (C3LW40)
- Vibrio parahaemolyticus serotype O3:K6 (strain RIMD 2210633): pxpA (Q87HS9)
- Vibrio vulnificus (strain CMCP6): pxpA (Q8D788)
- Vibrio vulnificus (strain YJ016): pxpA (Q7ME92)
- Yersinia enterocolitica serotype O:8 / biotype 1B (strain NCTC 13174 / 8081): pxpA (A1JR39)
- Yersinia pestis: pxpA (Q8ZD89)
- Yersinia pestis (strain Pestoides F): pxpA (A4TKZ6)
- Yersinia pestis bv. Antiqua (strain Angola): pxpA (A9R3Y2)
- Yersinia pestis bv. Antiqua (strain Antiqua): pxpA (Q1C575)
- Yersinia pestis bv. Antiqua (strain Nepal516): pxpA (Q1CKG2)
- Yersinia pseudotuberculosis serotype I (strain IP32953): pxpA (Q667T3)
- Yersinia pseudotuberculosis serotype IB (strain PB1/+): pxpA (B2KA67)
- Yersinia pseudotuberculosis serotype O:1b (strain IP 31758): pxpA (A7FFS0)
- Yersinia pseudotuberculosis serotype O:3 (strain YPIII): pxpA (B1JRA7)
